# D-galactarolactone 4,5-acylmutase
KEGG reaction R10846

Equation:
D-Galactaro-1,5-lactone <=> D-Galactaro-1,4-lactone

Compounds:
- D-Galactaro-1,5-lactone (C20889, C6H8O7)
- D-Galactaro-1,4-lactone (C20896, C6H8O7)

Substrate-product pairs:
- D-Galactaro-1,5-lactone / D-Galactaro-1,4-lactone (RC03286)

Pathways:
- Ascorbate and aldarate metabolism (map00053)
- Metabolic pathways (map01100)

Enzymes:
- D-galactarolactone isomerase (EC 5.4.1.4)

Orthologs:
- D-galactarolactone isomerase (gli, K18982)

Comment:
- D-galactarolactone isomerase

Cross-references:
- RHEA: 45583
